mycolate biosynthesis (part 2 of 3)

Organisms with evidence: Mycobacterium tuberculosis H37Rv
Source: MetaCyc
The source copy stores no step order; order and directions below are inferred from shared metabolites.

Reaction steps (part 2 of 3):
74. a cis,cis-delta13,31-3-oxo-C50:2-[acp] + NADPH + H+ => a cis,cis-delta13,31-3-hydroxy C50:2-[acp] + NADP+ (EC 1.1.1.M9; RXN1G-1050)
   enzyme: cis,cis-delta13,31-3-oxo-C50:2-[acp] reductase [Mycobacterium tuberculosis], encoded by fabG1 (MT1530)
75. a cis,cis-delta13,31-3-hydroxy C50:2-[acp] => a trans-delta2-cis,cis-delta13,31-C50:3-[acp] + H2O (EC 4.2.1.M2; RXN1G-1081)
   enzyme: 3-cis,cis-delta13,31-3-hydroxyC50:2-[acyl-carrier protein] dehydratase [Mycobacterium tuberculosis], encoded by hadB (P96927) + hadC (Rv0637)
76. a trans-delta2-cis,cis-delta13,31-C50:3-[acp] + NADH + H+ => a cis,cis-delta13,31-C50:2-[acp] + NAD+ (EC 1.3.1.118; RXN1G-1117)
   enzyme: trans-delta2-cis,cis-delta31,13-C50:3-[acp]:NADH+ oxidoreductase [Mycobacterium tuberculosis], encoded by inhA (Rv1484)
77. a cis,cis-delta13,31-C50:2-[acp] + a malonyl-[acp] + H+ => a cis,cis-delta15,33-3-oxo-C52:2-[acp] + a soluble [acyl-carrier protein] + CO2 (EC 2.3.1.294; RXN1G-1212)
   enzyme: cis,cis-delta15,33-3-oxo-C52:2-[acyl-carrier protein] synthase [Mycobacterium tuberculosis], encoded by kasB (Rv2246)
78. a cis,cis-delta15,33-3-oxo-C52:2-[acp] + NADPH + H+ => a cis,cis-delta15,33-3-hydroxy C52:2-[acp] + NADP+ (EC 1.1.1.M9; RXN1G-1247)
   enzyme: cis,cis-delta15,33-3-oxo-C52:2-[acp] reductase [Mycobacterium tuberculosis], encoded by fabG1 (MT1530)
79. a cis,cis-delta15,33-3-hydroxy C52:2-[acp] => a trans-delta2-cis,cis-delta15,33-C52:3-[acp] + H2O (EC 4.2.1.M2; RXN1G-1278)
   enzyme: 3-cis,cis-delta15,33-3-hydroxyC52:2-[acyl-carrier protein] dehydratase [Mycobacterium tuberculosis], encoded by hadB (P96927) + hadC (Rv0637)
80. a trans-delta2-cis,cis-delta15,33-C52:3-[acp] + NADH + H+ => a cis,cis-delta15,33-C52:2-[acp] + NAD+ (EC 1.3.1.118; RXN1G-1325)
   enzyme: trans-delta2-cis,cis-delta15,33-C52:3-[acp]:NADH+ oxidoreductase [Mycobacterium tuberculosis], encoded by inhA (Rv1484)
81. a cis,cis-delta15,33-C52:2-[acp] + a malonyl-[acp] + H+ => a cis,cis-delta17,35-3-oxo-C54:2-[acp] + a soluble [acyl-carrier protein] + CO2 (EC 2.3.1.294; RXN1G-94)
   enzyme: cis,cis-delta17,35-3-oxo-C54:2-[acyl-carrier protein] synthase [Mycobacterium tuberculosis], encoded by kasB (Rv2246)
82. a cis,cis-delta17,35-3-oxo-C54:2-[acp] + NADPH + H+ => a cis,cis-delta17,35-3-hydroxyC54:2-[acp] + NADP+ (EC 1.1.1.M9; RXN1G-184)
   enzyme: cis,cis-delta17,35-3-oxo-C54:2-[acp] reductase [Mycobacterium tuberculosis], encoded by fabG1 (MT1530)
83. a cis,cis-delta17,35-3-hydroxyC54:2-[acp] => a trans-delta2-cis,cis-delta17,35-C54:3-[acp] + H2O (EC 4.2.1.M2; RXN1G-220)
   enzyme: 3-cis,cis-delta17,35-3-hydroxyC54:2-[acyl-carrier protein] dehydratase [Mycobacterium tuberculosis], encoded by hadB (P96927) + hadC (Rv0637)
84. a trans-delta2-cis,cis-delta17,35-C54:3-[acp] + NADH + H+ => a cis,cis-delta17,35-C54:2-[acp] + NAD+ (EC 1.3.1.118; RXN1G-276)
   enzyme: trans-delta2-cis,cis-delta17,35-C54:3-[acp]:NADH+ oxidoreductase [Mycobacterium tuberculosis], encoded by inhA (Rv1484)
85. a cis,cis-delta17,35-C54:2-[acp] + a malonyl-[acp] + H+ => a cis,cis-delta19,37-3-oxo-C56:2-[acp] + a soluble [acyl-carrier protein] + CO2 (EC 2.3.1.294; RXN1G-374)
   enzyme: cis,cis-delta19,37-3-oxo-C56:2-[acyl-carrier protein] synthase [Mycobacterium tuberculosis], encoded by kasB (Rv2246)
86. a cis,cis-delta19,37-3-oxo-C56:2-[acp] + NADPH + H+ => a cis,cis-delta19,37-3-hydroxy-C56:2-[acp] + NADP+ (EC 1.1.1.M9; RXN1G-409)
   enzyme: cis,cis-delta19,37-3-oxo-C56:2-[acyl-carrier protein] reductase [Mycobacterium tuberculosis], encoded by fabG1 (MT1530)
87. a cis,cis-delta19,37-3-hydroxy-C56:2-[acp] => a trans-delta2-cis,cis-delta19,37-C56:3-[acp] + H2O (EC 4.2.1.M2; RXN1G-440)
   enzyme: 3-cis,cis-delta19,37-3-hydroxyC56:2-[acyl-carrier protein] dehydratase [Mycobacterium tuberculosis], encoded by hadB (P96927) + hadC (Rv0637)
88. a trans-delta2-cis,cis-delta19,37-C56:3-[acp] + NADH + H+ => a cis,cis-delta19-37-C56:2-[acp] + NAD+ (EC 1.3.1.118; RXN1G-471)
   enzyme: trans-delta2-cis,cis-delta19,37-C56:3-[acp]:NADH+ oxidoreductase [Mycobacterium tuberculosis], encoded by inhA (Rv1484)
89. a cis,cis-delta19-37-C56:2-[acp] + a malonyl-[acp] + H+ => a cis,cis-delta21,39-3-oxo-C58:2-[acp] + a soluble [acyl-carrier protein] + CO2 (EC 2.3.1.294; RXN1G-582)
   enzyme: cis,cis-delta21,39-3-oxo-C58:2-[acyl-carrier protein] synthase [Mycobacterium tuberculosis], encoded by kasB (Rv2246)
90. a cis,cis-delta21,39-3-oxo-C58:2-[acp] + NADPH + H+ => a cis,cis-delta21,39-3-hydroxyC58:2-[acp] + NADP+ (EC 1.1.1.M9; RXN1G-617)
   enzyme: cis,cis-delta21,39-3-oxoC58:2-[acp] reductase [Mycobacterium tuberculosis], encoded by fabG1 (MT1530)
91. a cis,cis-delta21,39-3-hydroxyC58:2-[acp] => a trans-delta2-cis,cis-delta21,39-C58:3-[acp] + H2O (EC 4.2.1.M2; RXN1G-648)
   enzyme: 3-cis-delta21,39-3-hydroxyC58:2-[acyl-carrier protein] dehydratase [Mycobacterium tuberculosis], encoded by hadB (P96927) + hadC (Rv0637)
92. a trans-delta2-cis,cis-delta21,39-C58:3-[acp] + NADH + H+ => a cis,cis-delta21,39-C58:2-[acp] + NAD+ (EC 1.3.1.118; RXN1G-679)
   enzyme: trans-delta2-cis,cis-delta21,39-C58:3-[acp]:NADH+ oxidoreductase [Mycobacterium tuberculosis], encoded by inhA (Rv1484)
93. S-adenosyl-L-methionine + a cis,cis-delta21,39-C58:2-[acp] + H2O => a cis-delta21-39-hydroxy-40-methyl-C59:1-[acp] + S-adenosyl-L-homocysteine + H+ (EC 2.1.1.-; RXN1G-3613)
   enzyme: cis-delta21-39-hydroxy-40-methyl-C59:1-[acp] synthase, gene not recorded (protein methoxymycolic acid synthase 4)
   enzyme: cis,cis-Δ21,39-C58:2-[acp] methyltransferase-hydroxylase [Mycobacterium tuberculosis], encoded by mmaA4
94. S-adenosyl-L-methionine + a cis-delta21-39-hydroxy-40-methyl-C59:1-[acp] => a trans-delta20-39-hydroxy-40-methyl-C60:1-[acp] + S-adenosyl-L-homocysteine + H+ (EC 2.1.1.-; RXN1G-3660)
   enzyme: trans-delta20-39-hydroxy-40-methyl-C60:1-[acp] synthase, gene not recorded (protein methoxy mycolic acid synthase 1)
   enzyme: cis-delta21-39-hydroxy-40-methyl-C59:1-[acp] synthase [Mycobacterium tuberculosis], encoded by mmaA1
95. a trans-delta20-39-hydroxy-40-methyl-C60:1-[acp] + an oxidized unknown electron carrier => a trans-delta20-39-oxo-40-methyl-C60:1-[acp] + a reduced unknown electron carrier (EC 1.1.-.-; RXN-15339)
   enzyme: trans-delta20-39-hydroxy-40-methyl-C60:1-[acp] oxidoreductase [Mycobacterium tuberculosis], encoded by Rv0161 (O07406)
96. a trans-delta20-39-oxo-40-methyl-C60:1-[acp] => a trans-keto-C61-meroacyl-[acp] (EC 2.1.1.-; RXN1G-3667)
   enzyme: trans-keto-C61-meroacyl-[acp] synthetase [Mycobacterium tuberculosis], encoded by cmaA2 (Rv0503c)
97. a trans-keto-C61-meroacyl-[acp] + ATP + H2O => a trans-keto-C61-meroacyl-adenylate + diphosphate + a soluble [acyl-carrier protein] (EC 6.2.1.-; RXN1G-4143)
   enzyme: trans-keto-C61-meroacyl-[acp] synthetase [Mycobacterium tuberculosis], encoded by fadD32 (Rv3801c)
98. a palmitoyl-[acp domain within a fatty acid synthase] + malonyl-CoA + H+ => a 3-oxooctadecanoyl-[acp domain within a fatty acid synthase] + CO2 + coenzyme A (EC 2.3.1.86; RXN3O-1803)
   enzyme: 3-oxo-acyl-[acyl-carrier protein] synthase (fatty acid synthase, alpha subunit), gene not recorded
99. a 3-oxooctadecanoyl-[acp domain within a fatty acid synthase] + NADPH + H+ => a (3R)-3-hydroxyoctadecanoyl-[acp domain within a fatty acid synthase] + NADP+ (EC 2.3.1.86; RXN-20769)
   enzyme: 3-oxoacyl-[acyl-carrier protein] reductase (fatty acid synthase, alpha subunit), gene not recorded
100. a (3R)-3-hydroxyoctadecanoyl-[acp domain within a fatty acid synthase] => a (2E)-octadec-2-enoyl-[acp domain within a fatty acid synthase] + H2O (EC 2.3.1.86; RXN-20770)
   enzyme: (3R)-3-hydroxyacyl-[acyl-carrier protein] dehydratase (fatty acid synthase, beta subunit), gene not recorded
101. a (2E)-octadec-2-enoyl-[acp domain within a fatty acid synthase] + NADPH + H+ => a stearoyl-[acp domain within a fatty acid synthase] + NADP+ (EC 2.3.1.86; RXN3O-5293)
   enzyme: trans-2,3-dehydroacyl-[acyl-carrier protein] reductase (fatty acid synthase, beta subunit), gene not recorded
102. a stearoyl-[acp domain within a fatty acid synthase] + malonyl-CoA + H+ => a 3-oxoicosanoyl-[acp domain within a fatty acid synthase] + CO2 + coenzyme A (EC 2.3.1.86; RXN-21719)
   enzyme: 3-oxoacyl-[acp] synthase (type I fatty acid synthase), gene not recorded
103. a 3-oxoicosanoyl-[acp domain within a fatty acid synthase] + NADPH + H+ => a (3R)-3-hydroxyicosanoyl-[acp domain within a fatty acid synthase] + NADP+ (EC 2.3.1.86; RXN-21720)
   enzyme: 3-oxoacyl-[acp] reductase (type I fatty acid synthase), gene not recorded
104. a (3R)-3-hydroxyicosanoyl-[acp domain within a fatty acid synthase] => a (2E)-icos-2-enoyl-[acp domain within a fatty acid synthase] + H2O (EC 2.3.1.86; RXN-21721)
   enzyme: (R)-3-hydroxyhexanoyl-[acp] dehydratase (type I fatty acid synthase), gene not recorded
105. a (2E)-icos-2-enoyl-[acp domain within a fatty acid synthase] + NADPH + H+ => an icosanoyl-[acp domain within a fatty acid synthase] + NADP+ (EC 2.3.1.86; RXN-21722)
   enzyme: trans-2,3-dehydroacyl-[acp] reductase (type I fatty acid synthase), gene not recorded
106. an icosanoyl-[acp domain within a fatty acid synthase] + malonyl-CoA + H+ => a 3-oxodocosanoyl-[acp domain within a fatty acid synthase] + CO2 + coenzyme A (EC 2.3.1.86; RXN-21723)
   enzyme: 3-oxoacyl-[acp] synthase (type I fatty acid synthase), gene not recorded
107. a 3-oxodocosanoyl-[acp domain within a fatty acid synthase] + NADPH + H+ => a (3R)-3-hydroxydocosanoyl-[acp domain within a fatty acid synthase] + NADP+ (EC 2.3.1.86; RXN-21724)
   enzyme: 3-oxoacyl-[acp] reductase (type I fatty acid synthase), gene not recorded
108. a (3R)-3-hydroxydocosanoyl-[acp domain within a fatty acid synthase] => a (2E)-docos-2-enoyl-[acp domain within a fatty acid synthase] + H2O (EC 2.3.1.86; RXN-21725)
   enzyme: (R)-3-hydroxyhexanoyl-[acp] dehydratase (type I fatty acid synthase), gene not recorded
109. a (2E)-docos-2-enoyl-[acp domain within a fatty acid synthase] + NADPH + H+ => a docosanoyl-[acp domain within a fatty acid synthase] + NADP+ (EC 2.3.1.86; RXN-21726)
   enzyme: trans-2,3-dehydroacyl-[acp] reductase (type I fatty acid synthase), gene not recorded
110. a docosanoyl-[acp domain within a fatty acid synthase] + malonyl-CoA + H+ => a 3-oxotetracosanoyl-[acp domain within a fatty acid synthase] + CO2 + coenzyme A (EC 2.3.1.86; RXN1G-499)
   enzyme: 3-oxo-lignoceroyl-[acyl-carrier protein] synthase [Mycobacterium tuberculosis], encoded by fas (P95029)
111. a 3-oxotetracosanoyl-[acp domain within a fatty acid synthase] + NADPH + H+ => a (3R)-3-hydroxytetracosanoyl-[acp domain within a fatty acid synthase] + NADP+ (EC 2.3.1.86; RXN1G-508)
   enzyme: 3-oxo-lignoceroyl-[acyl-carrier protein] reductase [Mycobacterium tuberculosis], encoded by fas (P95029)
112. a (3R)-3-hydroxytetracosanoyl-[acp domain within a fatty acid synthase] => a (2E)-tetracos-2-enoyl-[acp domain within a fatty acid synthase] + H2O (EC 2.3.1.86; RXN1G-517)
   enzyme: (R)-3-hydroxyhexanoyl-[acp] dehydratase (type I fatty acid synthase) [Mycobacterium tuberculosis], encoded by fas (P95029)
113. a (2E)-tetracos-2-enoyl-[acp domain within a fatty acid synthase] + NADH + H+ => a lignoceroyl-[acp domain within a fatty acid synthase] + NAD+ (EC 2.3.1.86; RXN1G-526)
   enzyme: trans-tetracos-2-enoyl-[acyl-carrier protein] reductase [Mycobacterium tuberculosis], encoded by fas (P95029)
114. a lignoceroyl-[acp domain within a fatty acid synthase] + malonyl-CoA + H+ => a 3-oxohexacosanoyl-[acp domain within a fatty acid synthase] + coenzyme A + CO2 (EC 2.3.1.86; RXN-10059)
   enzyme: 3-oxoacyl-[acp] synthase (type I fatty acid synthase) [Mycobacterium tuberculosis], encoded by fas (P95029)
115. a 3-oxohexacosanoyl-[acp domain within a fatty acid synthase] + NADPH + H+ => a (3R)-3-hydroxyhexacosanoyl-[acp domain within a fatty acid synthase] + NADP+ (EC 2.3.1.86; RXN-10060)
   enzyme: 3-oxoacyl-[acp] reductase (type I fatty acid synthase) [Mycobacterium tuberculosis], encoded by fas (P95029)
116. a (3R)-3-hydroxyhexacosanoyl-[acp domain within a fatty acid synthase] => a (2E)-hexacos-2-enoyl-[acp domain within a fatty acid synthase] + H2O (EC 2.3.1.86; RXN-10061)
   enzyme: 3-hydroxycerotyl-[acp] dehydrase [Mycobacterium tuberculosis], encoded by fas (P95029)
117. a (2E)-hexacos-2-enoyl-[acp domain within a fatty acid synthase] + NADPH + H+ => a cerotoyl-[acp domain within a fatty acid synthase] + NADP+ (EC 2.3.1.86; RXN-10062)
   enzyme: trans-hexacos-2-enoyl-[acp] reductase [Mycobacterium tuberculosis], encoded by fas (P95029)
118. a cerotoyl-[acp domain within a fatty acid synthase] + coenzyme A => cerotoyl-CoA + an [acyl carrier protein] domain within a fatty acid synthase (EC 2.3.1.86; RXN1G-536)
   enzyme: cerotoyl-[acyl-carrier protein] reductase [Mycobacterium tuberculosis], encoded by fas (P95029)
119. ATP + cerotoyl-CoA + hydrogencarbonate => 2-carboxy-cerotoyl-CoA + ADP + phosphate + H+ (EC 6.4.1.3; RXN1G-4355)
   enzyme: cerotoyl-CoA carboxylase [Mycobacterium tuberculosis], encoded by accD5 (Rv3280), accD4 (Rv3799c)
120. a trans-keto-C61-meroacyl-adenylate + 2-carboxy-cerotoyl-CoA + polyketide synthase PKS13 => a 3-oxo-C87-trans-keto-mycolate-[pks13] + CO2 + coenzyme A + AMP (EC 2.3.1.-; RXN1G-297)
   enzyme: trans-keto-meroacyl-AMP:2-carboxyl-cerotoyl-CoA 4'-phosphopentetheinyl transferase, gene not recorded
   follows step 97, 178, 184, 140, 132, 126
121. a 3-oxo-C87-trans-keto-mycolate-[pks13] + a reduced unknown electron carrier => a C87-trans-keto-mycolate-[pks13] + an oxidized unknown electron carrier (EC 1.1.-.-; RXN1G-1530)
   enzyme: 3-oxo-C87-trans-keto-mycolate-[pks13] reductase [Mycobacterium tuberculosis], encoded by Rv2509 (O01672)
122. 6-O-mycolyl-β-D-mannopyranosyl-1-phosphoheptaprenol + α,α-trehalose 6-phosphate => 6-O-α-mycolyl-trehalose 6-phosphate + D-mannopyranosyl-1-phosphoheptaprenol (RXN1G-807)
   enzyme: 6-O-mycolyl-β-D-mannopyranosyl-1-phosphoheptaprenol:trehalose 6-phosphate mycolyltransferase [Mycobacterium tuberculosis], encoded by lpqX (L7N5J8)
   follows step 178
123. 6-O-trans-methoxy-mycolyl-β-D-mannopyranosyl-1-phosphoheptaprenol + α,α-trehalose 6-phosphate => 6-O-trans-methoxy-mycolyl-trehalose 6-phosphate + D-mannopyranosyl-1-phosphoheptaprenol (RXN1G-809)
   enzyme: 6-O-trans-methoxy-mycolyl-β-D-mannopyranosyl-1-phosphoheptaprenol:trehalose 6-phosphate mycolyltransferase [Mycobacterium tuberculosis], encoded by lpqX (L7N5J8)
   follows step 140
124. 6-O-cis-keto-mycolyl-β-D-mannopyranosyl-1-phosphoheptaprenol + α,α-trehalose 6-phosphate => 6-O-cis-keto-mycolyl-trehalose 6-phosphate + D-mannopyranosyl-1-phosphoheptaprenol (RXN1G-810)
   enzyme: 6-O-cis-keto-mycolyl-β-D-mannopyranosyl-1-phosphoheptaprenol:trehalose 6-phosphate mycolyltransferase [Mycobacterium tuberculosis], encoded by lpqX (L7N5J8)
   follows step 132
125. 6-O-trans-keto-mycolyl-β-D-mannopyranosyl-1-phosphoheptaprenol + α,α-trehalose 6-phosphate => 6-O-trans-keto-mycolyl-trehalose 6-phosphate + D-mannopyranosyl-1-phosphoheptaprenol (RXN1G-811)
   enzyme: 6-O-trans-keto-mycolyl-β-D-mannopyranosyl-1-phosphoheptaprenol:trehalose 6-phosphate mycolyltransferase [Mycobacterium tuberculosis], encoded by lpqX (L7N5J8)
   follows step 126
126. a C87-trans-keto-mycolate-[pks13] + D-mannopyranosyl-1-phosphoheptaprenol => 6-O-trans-keto-mycolyl-β-D-mannopyranosyl-1-phosphoheptaprenol + polyketide synthase PKS13 (RXN1G-292)
   enzyme: C87-trans-keto-mycolate-[pks13-c-ppb] mycolyltransferase, gene not recorded (protein Rv3802c lipase/thioesterase)
   enzyme: C87-trans-keto-mycolate O-mycolyltransferase [Mycobacterium tuberculosis], encoded by Rv3802c
   follows step 121, 122, 185, 123, 124
127. a cis-delta21-39-hydroxy-40-methyl-C59:1-[acp] + an oxidized unknown electron carrier => a cis-delta21-39-oxo-40-methyl-C59:1-[acp] + a reduced unknown electron carrier (EC 1.1.1.-; RXN-15338)
   enzyme: cis-delta21-39-hydroxy-40-methyl-C59:1-[acp] oxidoreductase [Mycobacterium tuberculosis], encoded by Rv0161 (O07406)
   follows step 93
128. S-adenosyl-L-methionine + a cis-delta21-39-oxo-40-methyl-C59:1-[acp] => a cis-keto-C60-meroacyl-[acp] + S-adenosyl-L-homocysteine + H+ (EC 2.1.1.79; RXN1G-3641)
   enzyme: cis-keto-C60-meroacyl-[acp] synthase [Mycobacterium tuberculosis], encoded by mmaA2 (Rv0644c)
129. a cis-keto-C60-meroacyl-[acp] + ATP + H2O => a cis-keto-C60-meroacyl-adenylate + diphosphate + a soluble [acyl-carrier protein] (EC 6.2.1.-; RXN1G-4142)
   enzyme: cis-keto-C60-meroacyl-[acp] synthetase [Mycobacterium tuberculosis], encoded by fadD32 (Rv3801c)
130. a cis-keto-C60-meroacyl-adenylate + 2-carboxy-cerotoyl-CoA + polyketide synthase PKS13 => a 3-oxo-C86-cis-keto-mycolate-[pks13] + CO2 + coenzyme A + AMP (EC 2.3.1.-; RXN1G-296)
   enzyme: cis-keto-meroacyl-AMP:2-carboxyl-cerotoyl-CoA 4'-phosphopentetheinyl transferase, gene not recorded
   follows step 119, 178, 184, 140, 132, 126
131. a 3-oxo-C86-cis-keto-mycolate-[pks13] + a reduced unknown electron carrier => a C86-cis-keto-mycolate-[pks13] + an oxidized unknown electron carrier (EC 1.1.-.-; RXN1G-1529)
   enzyme: 3-oxo-C86-cis-keto-mycolate-[pks13] reductase [Mycobacterium tuberculosis], encoded by Rv2509 (O01672)
132. a C86-cis-keto-mycolate-[pks13] + D-mannopyranosyl-1-phosphoheptaprenol => 6-O-cis-keto-mycolyl-β-D-mannopyranosyl-1-phosphoheptaprenol + polyketide synthase PKS13 (RXN1G-291)
   enzyme: C86-cis-keto-mycolate-[pks13-c-ppb] mycolyltransferase, gene not recorded (protein Rv3802c lipase/thioesterase)
   enzyme: C86-cis-keto-mycolate O-mycolyltransferase [Mycobacterium tuberculosis], encoded by Rv3802c
   follows step 122, 185, 123, 124, 125
133. S-adenosyl-L-methionine + a cis,cis-delta19-37-C56:2-[acp] + H2O => a cis-delta19-37-hydroxy-38-methyl-C57:1-[acp] + S-adenosyl-L-homocysteine + H+ (EC 2.1.1.-; RXN1G-2527)
   enzyme: cis-delta19-37-hydroxy-38-methyl-C57:1-[acp] synthase, gene not recorded (protein methoxymycolic acid synthase 4)
   enzyme: cis,cis-Δ19-37-C56:2-[acp] methyltransferase-hydroxylase [Mycobacterium tuberculosis], encoded by mmaA4
   follows step 88
134. S-adenosyl-L-methionine + a cis-delta19-37-hydroxy-38-methyl-C57:1-[acp] => a trans-delta18-37-hydroxy-20,38-dimethyl-C58:1-[acp] + S-adenosyl-L-homocysteine + H+ (EC 2.1.1.-; RXN1G-3232)
   enzyme: trans-delta18-37-hydroxy-38-methyl-C58:1-[acp] synthase, gene not recorded (protein methoxy mycolic acid synthase 1)
   enzyme: cis-Δ19-37-hydroxy-38-methyl-C57:1-[acp] methylase/isomerase [Mycobacterium tuberculosis], encoded by mmaA1
135. S-adenosyl-L-methionine + a trans-delta18-37-hydroxy-20,38-dimethyl-C58:1-[acp] => a trans-delta18-37-methoxy-20,38-dimethyl-C58:1-[acp] + S-adenosyl-L-homocysteine + H+ (EC 2.1.1.-; RXN-15342)
   enzyme: trans-methoxy-C60-meroacyl-[acp] synthase, gene not recorded (protein methoxy mycolic acid synthase 3)
   enzyme: trans-methoxy-C60-meroacyl-[acp] synthase [Mycobacterium tuberculosis], encoded by mmaA3
136. S-adenosyl-L-methionine + a trans-delta18-37-methoxy-20,38-dimethyl-C58:1-[acp] => a trans-methoxy-C60-meroacyl-[acp] + S-adenosyl-L-homocysteine + H+ (EC 2.1.1.-; RXN1G-3256)
   enzyme: trans-methoxy-C60-meroacyl-[acp] synthetase [Mycobacterium tuberculosis], encoded by cmaA2 (Rv0503c)
137. a trans-methoxy-C60-meroacyl-[acp] + ATP + H2O => a trans-methoxy-C60-meroacyl-adenylate + diphosphate + a soluble [acyl-carrier protein] (EC 6.2.1.-; RXN1G-4141)
   enzyme: trans-methoxy-C60-meroacyl-[acp] synthetase [Mycobacterium tuberculosis], encoded by fadD32 (Rv3801c)
138. a trans-methoxy-C60-meroacyl-adenylate + 2-carboxy-cerotoyl-CoA + polyketide synthase PKS13 => a 3-oxo-C86-trans-methoxy-mycolate-[pks13] + CO2 + coenzyme A + AMP (EC 2.3.1.-; RXN1G-295)
   enzyme: trans-methoxy-meroacyl-AMP:2-carboxyl-cerotoyl-CoA 4'-phosphopentetheinyl transferase, gene not recorded
   follows step 119, 178, 184, 140, 132, 126
139. a 3-oxo-C86-trans-methoxy-mycolate-[pks13] + a reduced unknown electron carrier => a C86-trans-methoxy-mycolate-[pks13] + an oxidized unknown electron carrier (EC 1.1.-.-; RXN1G-1528)
   enzyme: 3-oxo-C86-trans-methoxy-mycolate-[pks13] reductase [Mycobacterium tuberculosis], encoded by Rv2509 (O01672)
140. a C86-trans-methoxy-mycolate-[pks13] + D-mannopyranosyl-1-phosphoheptaprenol => 6-O-trans-methoxy-mycolyl-β-D-mannopyranosyl-1-phosphoheptaprenol + polyketide synthase PKS13 (RXN1G-290)
   enzyme: C86-trans-methoxy-mycolate-[pks13-c-ppb] mycolyltransferase, gene not recorded (protein Rv3802c lipase/thioesterase)
   enzyme: C87-trans-mycolate O-mycolyltransferase [Mycobacterium tuberculosis], encoded by Rv3802c
   follows step 122, 185, 123, 124, 125
